Text mining of the figure suggests these Homo sapiens genes: C1QB, C1QC, C1R, ETHE1, C1QA, PLP1, C1S, MFAP1, FAS, NDUFAB1

Caption: Proposed asukamycin biosynthetic pathway. The primary metabolite substrates are shown in squares. The ACP and aroyl carrier protein are in capsules.
Paper: Biochemical and Genetic Insights into Asukamycin Biosynthesis. Zhe Rui, et al. J Biol Chem. 2010 Aug 6;285(32):24915-24924. PMC2915727, FIGURE 5
Pathway figure: Proposed asukamycin biosynthetic pathway
